Pathway: glycolysis
Organism: Heliothis virescens (Tobacco budworm moth)

Class: Carbohydrate degradation

Sub-pathway: D-glyceraldehyde 3-phosphate from glycerone phosphate
Step 1 of 1: Triosephosphate isomerase, gene Tpi, UniProt P55275, EC 5.3.1.1
  D-glyceraldehyde 3-phosphate = dihydroxyacetone phosphate [RHEA:18585]
